Pathway: phospholipid metabolism
Organism: Leptospira interrogans serogroup Icterohaemorrhagiae serovar Lai (strain 56601)

Class: Lipid metabolism

Member: Phosphate acyltransferase, gene plsX (LA_1264), UniProt Q8F6N9, EC 2.3.1.274
  a fatty acyl-[ACP] + phosphate = an acyl phosphate + holo-[ACP] [RHEA:42292]
  Location: Cytoplasm
  Evidence for the pathway: by sequence model
Member: Glycerol-3-phosphate acyltransferase, gene plsY (LA_1304), UniProt P59247, EC 2.3.1.275
  an acyl phosphate + sn-glycerol 3-phosphate = a 1-acyl-sn-glycero-3-phosphate + phosphate [RHEA:34075]
  Location: Cell inner membrane; Multi-pass membrane protein
  Evidence for the pathway: by sequence model
